# Endometrial Hyperplasia
Organism: Homo sapiens
Source: DisGeNet, disease

Members (5):
CDKN1C, CELSR2, CSRP1, DDX1, PTEN